Enzymatic degradation of Dopamine by monoamine oxidase

Organism: Homo sapiens
Source: Reactome R-HSA-379398; GO: dopamine catabolic process (GO:0042420)

Alternately dopamine is metabolized to homovanillic acid in a two-step reaction in which dopamine is first oxidized to 3,4-dihydroxypheylacetic acid (DOPAC) and then converted to homovanillic acid by catecholamine o-methyltransferase.

Part of: Clearance of dopamine

Steps in order:

1. MAOA:FAD deaminates DA to DOPAC
DA + O2 + H2O => NH3 + DOPAC + H2O2
Location: cytosol
Catalysed by: MAOA:FAD [mitochondrial outer membrane], primary methylamine oxidase activity (EC 1.4.3.21)
Dopamine (DA) is oxidatively deaminated to 3,4-dihydroxyphenylacetic acid (DOPAC) by monoamine oxidase A (MAOA), bound to its cofactor FAD (O'Caroll et al.1983).
Where:
  DA = dopaminium(1+)
  DOPAC = (3,4-dihydroxyphenyl)acetate
  MAOA:FAD = complex of MAOA, FAD(3-)
References, PMID: 6408492
Followed by: step 2

2. COMT transfers Met to DOPAC to form HVA
DOPAC + SAM => HVA + HCYS
Location: cytosol
Catalysed by: COMT [plasma membrane], methyltransferase activity (EC 2.1.1)
3,4-dihydroxyphenylacetic acid (DOPAC), generated after oxidative deamination of dopamine by monoamine oxidase A (MAOA), is methylated by catecholamine O-methyltransferase (COMT) to homovanillic acid (HVA) (Deeds et al.1957).
Where:
  SAM = S-adenosyl-L-methionine zwitterion
  HVA = homovanillic acid
  HCYS = L-homocysteine zwitterion
References, PMID: 13416264

Participating genes (2): COMT, MAOA